Gluconeogenesis in Pyrococcus furiosus (strain ATCC 43587 / DSM 3638 / JCM 8422 / Vc1)

Class: Carbohydrate biosynthesis

Member: Phosphoenolpyruvate carboxykinase [GTP], gene pckG (PF0289), UniProt Q8U410, EC 4.1.1.32
  oxaloacetate + GTP = phosphoenolpyruvate + GDP + CO2 [RHEA:10388]
  Cofactors: Mn(2+)
  Location: Cytoplasm
  Evidence for the pathway: by sequence model
Member: Phosphoenolpyruvate synthase, gene ppsA (PF0043), UniProt P42850, EC 2.7.9.2
  pyruvate + ATP + H2O = phosphoenolpyruvate + AMP + phosphate + 2 H(+) [RHEA:11364] PMID:11133966
  Cofactors: Mg(2+)
Member: Triosephosphate isomerase, gene tpiA (PF1920), UniProt P62002, EC 5.3.1.1
  D-glyceraldehyde 3-phosphate = dihydroxyacetone phosphate [RHEA:18585]
  Location: Cytoplasm
  Evidence for the pathway: by sequence model
